Participants:
- (3R)-hydroxyoctacosanoyl-CoA [(R)-3-hydroxyoctacosanoyl-CoA(4−)]: CHEBI:76382; formula C49H86N7O18P3S, charge -4; SMILES CCCCCCCCCCCCCCCCCCCCCCCCC[C@@H](O)CC(=O)SCCNC(=O)CCNC(=O)[C@H](O)C(C)(C)COP(=O)([O-])OP(=O)([O-])OC[C@H]1O[C@@H](n2cnc3c(N)ncnc32)[C@H](O)[C@@H]1OP(=O)([O-])[O-]
- (2E)-octacosenoyl-CoA [trans-2-octacosenoyl-CoA(4−)]: CHEBI:76383; formula C49H84N7O17P3S, charge -4; SMILES CCCCCCCCCCCCCCCCCCCCCCCCC/C=C/C(=O)SCCNC(=O)CCNC(=O)[C@H](O)C(C)(C)COP(=O)([O-])OP(=O)([O-])OC[C@H]1O[C@@H](n2cnc3c(N)ncnc32)[C@H](O)[C@@H]1OP(=O)([O-])[O-]
- H2O [water]: CHEBI:15377; formula H2O, charge 0; SMILES O
Reaction SMILES (left to right): CCCCCCCCCCCCCCCCCCCCCCCCC[C@@H](O)CC(=O)SCCNC(=O)CCNC(=O)[C@H](O)C(C)(C)COP(=O)([O-])OP(=O)([O-])OC[C@H]1O[C@@H](N2C=NC3=C2N=CN=C3N)[C@H](O)[C@@H]1OP(=O)([O-])[O-]>>CCCCCCCCCCCCCCCCCCCCCCCCC/C=C/C(=O)SCCNC(=O)CCNC(=O)[C@H](O)C(C)(C)COP(=O)([O-])OP(=O)([O-])OC[C@H]1O[C@@H](N2C=NC3=C2N=CN=C3N)[C@H](O)[C@@H]1OP(=O)([O-])[O-].[H]O[H]
Status: approved, chemically balanced.

Enzymes curated in Swiss-Prot (3 proteins, 3 organisms):
- Homo sapiens (Human): HSD17B4, Peroxisomal multifunctional enzyme type 2 (P51659; physiological direction right-to-left; curator inference; PMID:11734571, PMID:9482850)
- Mus musculus (Mouse): Hsd17b4, Peroxisomal multifunctional enzyme type 2 (P51660; physiological direction right-to-left; by similarity)
- Rattus norvegicus (Rat): Hsd17b4, Peroxisomal multifunctional enzyme type 2 (P97852; physiological direction right-to-left; by similarity)

Literature: PMID:18554506

These participants make up RHEA:39223: (3R)-hydroxyoctacosanoyl-CoA = (2E)-octacosenoyl-CoA + H2O
Gene Ontology function: GO:0102158 very-long-chain (3R)-3-hydroxyacyl-CoA dehydratase activity
Specific form of: a very-long-chain (3R)-3-hydroxyacyl-CoA = a very-long-chain (2E)-enoyl-CoA + H2O (RHEA:45812)
